Possible Homo sapiens genes, matched automatically to the figure's text: ATP7A, ATP7B, CCS, COX17, ATOX1, GSK3B

Caption: A model describing the copper transport system and its association with AD. Cu+ is taken up into brain cells by CTR1. DMT1 is involved in Cu2+ uptake. Accumulated Cu is sequestered into specific cellular locations by different Cu chaperones, such as CCS, COX17, and ATOX1. ATOX1 is suggested to transfer Cu+ to ATP7A and ATP7B, which help to import Cu+ into synaptic vesicles for release and/or directly mediate Cu export. Excessive intracellular Cu+ may activate the Fenton reaction to increase oxidative stress. Furthermore, Cu2+ is involved in the expression of the MMP responsible for the degradation of Aβ by activating the GSK3β pathway, which also contributes to tau hyper-phosphorylation. In the synaptic cleft, Cu binds to Aβ and facilitates the formation of senile plaques. CTR1, copper transporter 1; ATP7A, copper-transporting P-type ATPase; CCS, copper chaperone for superoxide dismutase; COX17, cytochrome oxidase enzyme complex; ATOX1, antioxidant protein-1; MMP, matrix metalloproteinases; GSK3β, glycogen synthase kinase 3β.
Paper: Biometal Dyshomeostasis and Toxic Metal Accumulations in the Development of Alzheimer’s Disease. Yong Li, et al. Front Mol Neurosci. 2017;10:339. PMC5660707, FIGURE 2
Pathway figure: Model describing the copper transport system and its association with AD
